# Maternally Inherited Leigh Syndrome
Organism: Homo sapiens
Source: DisGeNet, disease

Members (7):
- MT-ATP6, MT-ND1, MT-ND2, MT-ND3, MT-ND4, MT-ND5, MT-ND6